Deletion of RAGE fails to prevent hepatosteatosis in obese mice due to impairment of other AGEs receptors and detoxifying systems
Deletion of RAGE fails to prevent hepatosteatosis in obese mice due to impairment of other AGEs receptors and detoxifying systems. Kristiaan Wouters, et al. Sci Rep. 2021;11:17373. PMC8405685, F6

In healthy conditions, physiological levels of circulating AGEs bind to RAGE in the liver evoking a pro-inflammatory signaling. This effect is counteracted by the AGE-receptor-1 (AGE-R1) that competes with RAGE for AGEs binding and causes internalization and degradation of AGEs. The formation of endogenous AGEs is also inhibited by glyoxalase-1 (Glo-1) which detoxifies the AGE precursor methylglyoxal using reduced glutathione (GSH) as cofactor. In the liver of obese mice (RAGE+/+LeptrDb−/−) (left side of image) AGEs are produced in larger amounts and accumulate intracellularly. The expression of RAGE is greatly increased leading to activation of the NLRP3 inflammatory pathway. The presence of the alternative AGE receptor Gal-3 is enhanced, but the detoxifying systems are not induced. The excess of intracellular AGEs activates the de novo lipid synthesis by interfering with the activity of the sterol regulatory element binding protein 1c (SREBP1c), contributing to hepatosteatosis. When RAGE is deleted in the obese background (RAGE−/− LeptrDb−/−) (right side of image), expression of galectin-3 (Gal-3) is further increased and is likely to be involved in a compensative AGEs trapping from the circulation and AGEs-induced NLRP3 inflammatory signalling. The lacking of RAGE is also associated in the liver with reduced AGE-R1 expression and Glo-1 activity that fail to detoxify intracellular AGEs, thus contributing to the maintenance of high hepatic AGEs levels, and prolonging SREBP1c activation and lipids accumulation. Thus, the deletion of RAGE fails to prevent AGE accumulation, hepatosteatosis and inflammation in obese mice, due to alterations of other AGE-receptors and impairment of AGE-detoxifying system.
